EC 2.7.7.33: glucose-1-phosphate cytidylyltransferase

Other names: CDP-glucose diphosphorylase; CDP-glucose pyrophosphorylase
Class: Transferases (EC 2.-.-.-) > Transferring phosphorus-containing groups (EC 2.7.-.-) > Nucleotidyltransferases (EC 2.7.7.-)
Reaction catalysed:
- alpha-D-glucose 1-phosphate + CTP + H(+) = CDP-D-glucose + diphosphate
Rhea reactions: alpha-D-glucose 1-phosphate + CTP + H(+) = CDP-D-glucose + diphosphate (RHEA:18213)
Cofactors recorded on its proteins: Mg(2+) (3)
Pathways recorded on its proteins:
- Nucleotide-sugar biosynthesis; CDP-3,6-dideoxy-D-mannose biosynthesis; CDP-3,6-dideoxy-D-mannose from CTP and alpha-D-glucose 1-phosphate (2)
- Bacterial outer membrane biogenesis; LPS O-antigen biosynthesis (2)

Swiss-Prot proteins (3 in 3 organisms):
- Bacillus subtilis (strain 168): yfnH (O06486)
- Salmonella typhi: rfbF (Q8Z5I4)
- Salmonella typhimurium (strain LT2 / SGSC1412 / ATCC 700720): rfbF (P26396)
